Regulated entity: Angiogenesis
Type: phenotype
Organism: Homo sapiens
Identifier: SIGNOR-PH46

Curated causal relations that act on it:
1. AMOTL2 (Angiomotin-like protein 2) up-regulates Angiogenesis (phenotype) (indirect).
  Evidence (PMID 21937427; Homo sapiens, endothelial cell): Taking together, our data indicate that Amotl2 plays a pivotal role in polarity, migration and proliferation of angiogenic endothelial cells.
2. ANG (Angiogenin) up-regulates Angiogenesis (phenotype) (indirect).
  Evidence (PMID 17326328): More than a dozen different proteins have been identified as angiogenic activators, including vascular endothelial growth factor (VEGF), basic fibroblast growth factor (bFGF), angiogenin, transforming growth factor (TGF)-α, TGF-β, tumor necrosis factor (TNF)-α, platelet-derived endothelial growth factor, granulocyte colony-stimulating factor, placental growth factor, interleukin-8, hepatocyte growth factor, and epidermal growth factor
3. CSF3 (Granulocyte colony-stimulating factor) up-regulates Angiogenesis (phenotype) (indirect).
  Evidence (PMID 17326328): More than a dozen different proteins have been identified as angiogenic activators, including vascular endothelial growth factor (VEGF), basic fibroblast growth factor (bFGF), angiogenin, transforming growth factor (TGF)-α, TGF-β, tumor necrosis factor (TNF)-α, platelet-derived endothelial growth factor, granulocyte colony-stimulating factor, placental growth factor, interleukin-8, hepatocyte growth factor, and epidermal growth factor
4. CXCL12 (Stromal cell-derived factor 1) up-regulates Angiogenesis (phenotype) (indirect).
  Evidence (PMID 15882617; Homo sapiens, MCF-7 cell): Stromal fibroblast-derived SDF-1 enhances tumor growth both by stimulating angiogenesis through recruiting circulating EPCs into the tumor mass (endocrine effect) and by direct paracrine stimulation of tumor cells through CXCR4 expressed on carcinoma cells
5. CXCL8 (Interleukin-8) up-regulates Angiogenesis (phenotype) (indirect).
  Evidence (PMID 17326328): More than a dozen different proteins have been identified as angiogenic activators, including vascular endothelial growth factor (VEGF), basic fibroblast growth factor (bFGF), angiogenin, transforming growth factor (TGF)-α, TGF-β, tumor necrosis factor (TNF)-α, platelet-derived endothelial growth factor, granulocyte colony-stimulating factor, placental growth factor, interleukin-8, hepatocyte growth factor, and epidermal growth factor
6. CXCR4 (C-X-C chemokine receptor type 4) up-regulates Angiogenesis (phenotype) (indirect).
  Evidence (PMID 19584257; Homo sapiens, SUM-102PT cell): However, we show that soluble factors secreted by SUM102 breast cancer cells stimulated the expression of MMP-1 and CXCR4 in HMFs. As a result, these stromal cells acquired an invasive and migratory phenotype
7. FGF2 (Fibroblast growth factor 2) up-regulates Angiogenesis (phenotype) (indirect).
  Evidence (PMID 17326328): More than a dozen different proteins have been identified as angiogenic activators, including vascular endothelial growth factor (VEGF), basic fibroblast growth factor (bFGF), angiogenin, transforming growth factor (TGF)-α, TGF-β, tumor necrosis factor (TNF)-α, platelet-derived endothelial growth factor, granulocyte colony-stimulating factor, placental growth factor, interleukin-8, hepatocyte growth factor, and epidermal growth factor
8. MMP1 (Interstitial collagenase) up-regulates Angiogenesis (phenotype) (indirect).
  Evidence (PMID 19584257; Homo sapiens, SUM-102PT cell): However, we show that soluble factors secreted by SUM102 breast cancer cells stimulated the expression of MMP-1 and CXCR4 in HMFs. As a result, these stromal cells acquired an invasive and migratory phenotype
9. PDGFA (Platelet-derived growth factor subunit A) up-regulates Angiogenesis (phenotype) (indirect).
  Evidence (PMID 17326328): More than a dozen different proteins have been identified as angiogenic activators, including vascular endothelial growth factor (VEGF), basic fibroblast growth factor (bFGF), angiogenin, transforming growth factor (TGF)-α, TGF-β, tumor necrosis factor (TNF)-α, platelet-derived endothelial growth factor, granulocyte colony-stimulating factor, placental growth factor, interleukin-8, hepatocyte growth factor, and epidermal growth factor
10. TGFA (Protransforming growth factor alpha) up-regulates Angiogenesis (phenotype) (indirect).
  Evidence (PMID 17326328): More than a dozen different proteins have been identified as angiogenic activators, including vascular endothelial growth factor (VEGF), basic fibroblast growth factor (bFGF), angiogenin, transforming growth factor (TGF)-α, TGF-β, tumor necrosis factor (TNF)-α, platelet-derived endothelial growth factor, granulocyte colony-stimulating factor, placental growth factor, interleukin-8, hepatocyte growth factor, and epidermal growth factor
11. TGFB1 (Transforming growth factor beta-1 proprotein) up-regulates Angiogenesis (phenotype) (indirect).
  Evidence (PMID 17326328): More than a dozen different proteins have been identified as angiogenic activators, including vascular endothelial growth factor (VEGF), basic fibroblast growth factor (bFGF), angiogenin, transforming growth factor (TGF)-α, TGF-β, tumor necrosis factor (TNF)-α, platelet-derived endothelial growth factor, granulocyte colony-stimulating factor, placental growth factor, interleukin-8, hepatocyte growth factor, and epidermal growth factor
12. TGFB2 (Transforming growth factor beta-2 proprotein) up-regulates Angiogenesis (phenotype) (indirect).
  Evidence (PMID 17326328): More than a dozen different proteins have been identified as angiogenic activators, including vascular endothelial growth factor (VEGF), basic fibroblast growth factor (bFGF), angiogenin, transforming growth factor (TGF)-α, TGF-β, tumor necrosis factor (TNF)-α, platelet-derived endothelial growth factor, granulocyte colony-stimulating factor, placental growth factor, interleukin-8, hepatocyte growth factor, and epidermal growth factor
13. TGFB3 (Transforming growth factor beta-3 proprotein) up-regulates Angiogenesis (phenotype) (indirect).
  Evidence (PMID 17326328): More than a dozen different proteins have been identified as angiogenic activators, including vascular endothelial growth factor (VEGF), basic fibroblast growth factor (bFGF), angiogenin, transforming growth factor (TGF)-α, TGF-β, tumor necrosis factor (TNF)-α, platelet-derived endothelial growth factor, granulocyte colony-stimulating factor, placental growth factor, interleukin-8, hepatocyte growth factor, and epidermal growth factor
14. TGFb (protein family: TGFB1, TGFB3, TGFB2) up-regulates Angiogenesis (phenotype) (indirect).
  Evidence (PMID 17326328; inferred from 70% family members): More than a dozen different proteins have been identified as angiogenic activators, including vascular endothelial growth factor (VEGF), basic fibroblast growth factor (bFGF), angiogenin, transforming growth factor (TGF)-α, TGF-β, tumor necrosis factor (TNF)-α, platelet-derived endothelial growth factor, granulocyte colony-stimulating factor, placental growth factor, interleukin-8, hepatocyte growth factor, and epidermal growth factor
15. TNF (Tumor necrosis factor) up-regulates Angiogenesis (phenotype) (indirect).
  Evidence (PMID 17326328): More than a dozen different proteins have been identified as angiogenic activators, including vascular endothelial growth factor (VEGF), basic fibroblast growth factor (bFGF), angiogenin, transforming growth factor (TGF)-α, TGF-β, tumor necrosis factor (TNF)-α, platelet-derived endothelial growth factor, granulocyte colony-stimulating factor, placental growth factor, interleukin-8, hepatocyte growth factor, and epidermal growth factor
16. VEGFA (Vascular endothelial growth factor A, long form) up-regulates Angiogenesis (phenotype) (indirect).
  Evidence (PMID 17326328): More than a dozen different proteins have been identified as angiogenic activators, including vascular endothelial growth factor (VEGF), basic fibroblast growth factor (bFGF), angiogenin, transforming growth factor (TGF)-α, TGF-β, tumor necrosis factor (TNF)-α, platelet-derived endothelial growth factor, granulocyte colony-stimulating factor, placental growth factor, interleukin-8, hepatocyte growth factor, and epidermal growth factor
  Evidence (PMID 16301830; Homo sapiens): VEGF as a key mediator of angiogenesis in cancer.
17. VEGFB (Vascular endothelial growth factor B) up-regulates Angiogenesis (phenotype) (indirect).
  Evidence (PMID 17326328): More than a dozen different proteins have been identified as angiogenic activators, including vascular endothelial growth factor (VEGF), basic fibroblast growth factor (bFGF), angiogenin, transforming growth factor (TGF)-α, TGF-β, tumor necrosis factor (TNF)-α, platelet-derived endothelial growth factor, granulocyte colony-stimulating factor, placental growth factor, interleukin-8, hepatocyte growth factor, and epidermal growth factor
18. VEGFC (Vascular endothelial growth factor C) up-regulates Angiogenesis (phenotype) (indirect).
  Evidence (PMID 17326328): More than a dozen different proteins have been identified as angiogenic activators, including vascular endothelial growth factor (VEGF), basic fibroblast growth factor (bFGF), angiogenin, transforming growth factor (TGF)-α, TGF-β, tumor necrosis factor (TNF)-α, platelet-derived endothelial growth factor, granulocyte colony-stimulating factor, placental growth factor, interleukin-8, hepatocyte growth factor, and epidermal growth factor
19. VEGFD (Vascular endothelial growth factor D) up-regulates Angiogenesis (phenotype) (indirect).
  Evidence (PMID 17326328): More than a dozen different proteins have been identified as angiogenic activators, including vascular endothelial growth factor (VEGF), basic fibroblast growth factor (bFGF), angiogenin, transforming growth factor (TGF)-α, TGF-β, tumor necrosis factor (TNF)-α, platelet-derived endothelial growth factor, granulocyte colony-stimulating factor, placental growth factor, interleukin-8, hepatocyte growth factor, and epidermal growth factor
20. AGTR2 (Type-2 angiotensin II receptor) down-regulates Angiogenesis (phenotype) (indirect).
  Evidence (PMID 17326328): There are many naturally occurring proteins that can inhibit angiogenesis, including angiostatin, endostatin, interferon, platelet factor 4, thorombospondin, prolactin 16 kd fragment, and tissue inhibitor of metalloproteinase-1, -2, and -3
21. CD36 (Platelet glycoprotein 4) down-regulates Angiogenesis (phenotype) (indirect).
  Evidence (PMID 17326328): There are many naturally occurring proteins that can inhibit angiogenesis, including angiostatin, endostatin, interferon, platelet factor 4, thorombospondin, prolactin 16 kd fragment, and tissue inhibitor of metalloproteinase-1, -2, and -3
22. COL18A1 (Collagen alpha-1(XVIII) chain) down-regulates Angiogenesis (phenotype) (indirect).
  Evidence (PMID 17326328): There are many naturally occurring proteins that can inhibit angiogenesis, including angiostatin, endostatin, interferon, platelet factor 4, thorombospondin, prolactin 16 kd fragment, and tissue inhibitor of metalloproteinase-1, -2, and -3
23. CSMD1 (CUB and sushi domain-containing protein 1) down-regulates Angiogenesis (phenotype) (indirect).
  Evidence (PMID 22538441; Homo sapiens): CSMD1 inhibits tumor growth, angiogenesis, and survival rate in vivo
24. LRRC4 (Leucine-rich repeat-containing protein 4) down-regulates Angiogenesis (phenotype) (indirect).
  Evidence (PMID 25526788; Homo sapiens, brain): The overexpression of LRRC4/NGL-2 suppresses glioma cell growth, angiogenesis and invasion through complicated signaling regulation networks.
25. THBS1 (Thrombospondin-1) down-regulates Angiogenesis (phenotype) (indirect).
  Evidence (PMID 17326328): There are many naturally occurring proteins that can inhibit angiogenesis, including angiostatin, endostatin, interferon, platelet factor 4, thorombospondin, prolactin 16 kd fragment, and tissue inhibitor of metalloproteinase-1, -2, and -3
26. TIMP1 (Metalloproteinase inhibitor 1) down-regulates Angiogenesis (phenotype) (indirect).
  Evidence (PMID 17326328): There are many naturally occurring proteins that can inhibit angiogenesis, including angiostatin, endostatin, interferon, platelet factor 4, thorombospondin, prolactin 16 kd fragment, and tissue inhibitor of metalloproteinase-1, -2, and -3
27. TIMP2 (Metalloproteinase inhibitor 2) down-regulates Angiogenesis (phenotype) (indirect).
  Evidence (PMID 17326328): There are many naturally occurring proteins that can inhibit angiogenesis, including angiostatin, endostatin, interferon, platelet factor 4, thorombospondin, prolactin 16 kd fragment, and tissue inhibitor of metalloproteinase-1, -2, and -3
28. TIMP3 (Metalloproteinase inhibitor 3) down-regulates Angiogenesis (phenotype) (indirect).
  Evidence (PMID 17326328): There are many naturally occurring proteins that can inhibit angiogenesis, including angiostatin, endostatin, interferon, platelet factor 4, thorombospondin, prolactin 16 kd fragment, and tissue inhibitor of metalloproteinase-1, -2, and -3
29. has-mir-126-3p (microRNA) down-regulates Angiogenesis (phenotype) (indirect).
  Evidence (PMID 25240815; Homo sapiens): Both gain- of function and loss- of function assays indicate that miR-126-3p suppresses metastasis and angiogenesis in HCC cells.